Ligand: S22153
Type: synthetic organic

Targets:
- MT1 receptor [MTNR1A] (antagonist; pKi 7.8-8.1; human; PMID 12764576)
- MT2 receptor [MTNR1B] (agonist, partial agonist; pKi 8.1-8.2; human; PMID 12764576)